MNXR150856: RXN-9486.c

Reaction: 1'-hydroxyversicolorone + NADP(+) + H2O = O2 + NADPH + (1'S,5'S)-averufin
Mass and charge balanced.
Compounds:
- 1'-hydroxyversicolorone (MNXM105643; chebi:77907), C20H15O8, charge -1, SMILES CC(=O)CC[C@H]1C2=C(C=C3C(=O)C4=C(C(=O)C3=C2O)C(O)=CC([O-])=C4)O[C@@H]1O
- NADP(+) (MNXM5; chebi:58349), C21H25N7O17P3, charge -3, SMILES NC(=O)C1=CC=C[N+]([C@@H]2O[C@H](COP(=O)([O-])OP(=O)([O-])OC[C@H]3O[C@@H](N4C=NC5=C4N=CN=C5N)[C@H](OP(=O)([O-])[O-])[C@@H]3O)[C@@H](O)[C@H]2O)=C1
- H2O (WATER; mnx:WATER), H2O, charge 0, SMILES [H]O[H]
- O2 (MNXM735438; chebi:15379), O2, charge 0, SMILES O=O
- NADPH (MNXM738702; chebi:57783), C21H26N7O17P3, charge -4, SMILES NC(=O)C1=CN([C@@H]2O[C@H](COP(=O)([O-])OP(=O)([O-])OC[C@H]3O[C@@H](N4C=NC5=C4N=CN=C5N)[C@H](OP(=O)([O-])[O-])[C@@H]3O)[C@@H](O)[C@H]2O)C=CC1
- (1'S,5'S)-averufin (MNXM9370; chebi:71537), C20H16O7, charge 0, SMILES C[C@]12CCC[C@H](O1)C1=C(C=C3C(=O)C4=C(C(=O)C3=C1O)C(O)=CC(O)=C4)O2

The same reaction in each source database:
- KEGG R10476: (1'S,5'S)-Averufin + NADPH + H+ + Oxygen <=> 1'-Hydroxyversicolorone + NADP+ + H2O
- Rhea 26293: (1'S,5'S)-averufin + NADPH + O2 = 1'-hydroxyversicolorone + NADP(+) + H2O
- ModelSEED rxn25612 (RXN-9486.c): NADPH + O2 + 2 H+ + (1'S,5'S)-averufin = H2O + NADP + hydroxyversicolorone
- ModelSEED rxn25613 (RXN-9486.v): NADPH + O2 + 2 H+ + (1'S,5'S)-averufin = H2O + NADP + hydroxyversicolorone
- ModelSEED rxn40267: NADPH + O2 + 2 H+ + (1'S,5'S)-averufin = H2O + NADP + 1'-Hydroxyversicolorone
